TUBA3C (tubulin, alpha 3c)
Signalling relations curated in SPIKE. Organism: Homo sapiens.

Member of: Tubulin alpha (family)
Interacts with: RELA (Y2H) [PMID 14743216, 17145710]; NFKBIA (IP) [PMID 14743216, 16189514]; IKBKE (Y2H) [PMID 14743216, 17145710]; TAB2 (Y2H) [PMID 14743216, 17145710]; CROT [PMID 14743216]; MAP3K3 (Y2H) [PMID 14743216, 17145710]; RIPK1 (Y2H) [PMID 14743216, 17145710]; MAP4K4 [PMID 14743216]; TRAF2 (Y2H) [PMID 14743216, 17145710]; MAP3K8 (Y2H) [PMID 17145710]; NFKBIE (Y2H) [PMID 14743216, 17145710]; TNFRSF1B (Y2H) [PMID 14743216, 17145710]; IKBKG (Y2H) [PMID 14743216, 17145710]; MPRIP [PMID 14743216]; TRAF6 (Y2H) [PMID 14743216, 17145710]; TANK (Y2H) [PMID 14743216, 17145710]; TRADD (Y2H) [PMID 14743216, 17145710]; MAP3K14 (Y2H) [PMID 14743216, 17145710]; NFKBIB (Y2H) [PMID 14743216, 17145710]; RELB (Y2H) [PMID 14743216, 17145710]; PRIM1 [PMID 14743216]; SIAH1 (IP) [PMID 16713569]; TNFRSF1A (Y2H) [PMID 14743216, 17145710]; FYN (IP) [PMID 16713569]; RIPK2 (Y2H) [PMID 14743216, 17145710]
Interacts with: RIPK3 (Y2H) [PMID 14743216, 17145710]; REL (Y2H) [PMID 17145710]; CHUK (Y2H) [PMID 14743216, 17145710]; NFKB2 (Y2H) [PMID 14743216, 17145710]; MAP3K7 (Y2H) [PMID 14743216, 17145710]; NFKB1 (IP) [PMID 14743216]; TRAF1 (Y2H) [PMID 14743216, 17145710]; RPAIN [PMID 14743216]; YWHAQ [PMID 15324660]; TUBG1 (IP) [PMID 16189514]; NMI (IP) [PMID 16189514]; TBK1 (Y2H) [PMID 14743216, 17145710]; SOCS1 [PMID 19327355]; IKBKB (Y2H) [PMID 14743216, 17145710]; TAB1 (Y2H) [PMID 14743216, 17145710]; MAP3K1 (Y2H) [PMID 14743216, 17145710]